MNXR114192: reaction in the MetaNetX namespace

Reaction: 5 diphosphate + L-4-Hydroxyphenylglycyl-L-arginine + 6 H(+) + nocardicin G + 5 AMP = 3 L-4-hydroxyphenylglycine + 5 ATP + L-serine + L-arginine + H2O
Mass and charge balanced.
Compounds:
- diphosphate (MNXM11; chebi:33019), HO7P2, charge -3, SMILES [H]OP(=O)([O-])OP(=O)([O-])[O-]
- L-4-Hydroxyphenylglycyl-L-arginine (MNXM149095; chebi:138878), C14H21N5O4, charge 0, SMILES N=C(N)NCCC[C@H](NC(=O)[C@@H](N)C1=CC=C(O)C=C1)C(=O)O
- H(+) (MNXM1; mnx:PROTON), H, charge 1, SMILES [H+]
- nocardicin G (MNXM64827; chebi:131919), C19H19N3O6, charge 0, SMILES [NH3+][C@@H](C(=O)N[C@H]1CN([C@@H](C(=O)[O-])C2=CC=C(O)C=C2)C1=O)C1=CC=C(O)C=C1
- AMP (MNXM728294; chebi:456215), C10H12N5O7P, charge -2, SMILES NC1=NC=NC2=C1N=CN2[C@@H]1O[C@H](COP(=O)([O-])[O-])[C@@H](O)[C@H]1O
- L-4-hydroxyphenylglycine (MNXM12045; chebi:31755), C8H9NO3, charge 0, SMILES N[C@H](C(=O)O)C1=CC=C(O)C=C1
- ATP (MNXM3; chebi:30616), C10H12N5O13P3, charge -4, SMILES NC1=NC=NC2=C1N=CN2[C@@H]1O[C@H](COP(=O)([O-])OP(=O)([O-])OP(=O)([O-])[O-])[C@@H](O)[C@H]1O
- L-serine (MNXM737787; chebi:33384), C3H7NO3, charge 0, SMILES [NH3+][C@@H](CO)C(=O)[O-]
- L-arginine (MNXM739527; chebi:32682), C6H15N4O2, charge 1, SMILES NC(=[NH2+])NCCC[C@H]([NH3+])C(=O)[O-]
- H2O (WATER; mnx:WATER), H2O, charge 0, SMILES [H]O[H]

The same reaction in each source database:
- KEGG R10880: 5 ATP + 3 L-4-Hydroxyphenylglycine + L-Arginine + L-Serine + H2O <=> 5 AMP + 5 Diphosphate + Nocardicin G + L-4-Hydroxyphenylglycyl-L-arginine
